Operon: ycgB to amyE operon
Species: Bacillus subtilis 168
Database: SubtiWiki

Genes in order:
1. ycgB (BSU_03030): unknown
2. amyE (BSU_03040): alpha-amylase
